Organism: Homo sapiens
Source: HTRIdb
Content: experimentally verified transcription factor binding to human genes, grouped by technique and paper

Chromatin Immunoprecipitation, PMID 17785820 (1):
CTLA4

Chromatin Immunoprecipitation, PMID 18719603 (1):
- CD40LG (CD40 ligand)

Chromatin Immunoprecipitation, PMID 19843528 (1):
TERT

Transcription factor: NFATC2 (nuclear factor of activated T cells 2)
